One subsystem of Scott2024 - Genome-scale metabolic model of Clostridium luticellarii (BioModels MODEL2411260001), a genome-scale metabolic model of Clostridium luticellarii: 1 reaction and 1 gene.
The model assigns no subsystems; reactions are grouped by the KEGG pathway of their KEGG reaction, so a group may be only a fragment of its pathway.

reaction | equation | compartment | EC | gene rule | PMID
3-hydroxyacyl-[acyl-carrier-protein] dehydratase (n-C18:0) | (R)-3-Hydroxyoctadecanoyl-[acyl-carrier protein] → H2O + Trans-octadec-2-enoyl-[acyl-carrier protein] | cytosol | 4.2.1.61, 4.2.1.-, 2.3.1.- | CLJU_RS20750 [PRR85643.1] | -

Subsystem: Biosynthesis of unsaturated fatty acids